Pathway figure: Flow chart of the tetrapyrrole pathway toward siroheme, heme, and chlorophyll
Paper: The transcriptional response of Arabidopsis leaves to Fe deficiency. Jorge Rodríguez-Celma, et al. Front Plant Sci. 2013;4:276. PMC3719017, F2
Possible Homo sapiens genes, matched automatically to the figure's text: CHRDL1, PTPN5

Caption: Flow chart of the tetrapyrrole pathway toward siroheme, heme, and chlorophyll. Enzymes that were transcriptionally affected by Fe deficiency are indicated by red (up-regulated genes) or blue letters (down-regulated genes). Numbers indicate delta RPKM and fold change of samples from Fe deficient compared with Fe-sufficient plants. Arrows denote steps that are likely regulated by the [Fe]. Inset shows the time-course of HEMA1 expression in leaves after transfer to Fe-deplete media.
